# AT5G66815
Organism: Arabidopsis thaliana

Receptors in cell-cell communication lists:
1. AT1G72180: listed by PlantPhoneDB; from STRING
2. XIP1: listed by PlantPhoneDB; from STRING; from literature